Compound: Talc
KEGG compound C19292

Properties:
Formula: Mg3Si4O10(OH)2
Exact mass: 377.8175
Mol weight: 379.27

Comment:
Same as: D01084

Cross-references:
CAS: 14807-96-6
PubChem: 124489964
